# SLC1A3
Organism: Homo sapiens
Identifier: P43003
Protein name: Excitatory amino acid transporter 1

Regulation collected from pathway and interaction resources:
- CAMK2A (Calcium/calmodulin-dependent protein kinase type II subunit alpha) acts on SLC1A3 [PhosphoSite; PMID 27889915]
- CAV1 (Caveolin-1) inhibits SLC1A3 [SIGNOR; PMID 26690923]
- SGK1 (Serine/threonine-protein kinase Sgk1) activates SLC1A3 [HPRD, PhosphoPoint, PhosphoSite, SIGNOR, iPTMnet; PMID 12911626]
- Signalling regulators without a cited paper, each inhibits SLC1A3: ARL6IP5 [Wang]
- FOSB+JUN complex induces transcription of SLC1A3 [ExTRI, NTNU.Curated; PMID 17151912, 18371048]
- FOSB+JUNB complex induces transcription of SLC1A3 [ExTRI, NTNU.Curated; PMID 17151912, 18371048]
- FOSB+JUND complex induces transcription of SLC1A3 [ExTRI, NTNU.Curated; PMID 17151912, 18371048]
- FOSL1+JUN complex induces transcription of SLC1A3 [ExTRI, NTNU.Curated; PMID 17151912, 18371048]
- FOSL1+JUNB complex induces transcription of SLC1A3 [ExTRI, NTNU.Curated; PMID 17151912, 18371048]
- FOSL1+JUND complex induces transcription of SLC1A3 [ExTRI, NTNU.Curated; PMID 17151912, 18371048]
- FOSL2+JUN complex induces transcription of SLC1A3 [ExTRI, NTNU.Curated; PMID 17151912, 18371048]
- FOSL2+JUNB complex induces transcription of SLC1A3 [ExTRI, NTNU.Curated; PMID 17151912, 18371048]
- FOSL2+JUND complex induces transcription of SLC1A3 [ExTRI, NTNU.Curated; PMID 17151912, 18371048]
- FOS+JUN complex induces transcription of SLC1A3 [ExTRI, NTNU.Curated; PMID 17151912, 18371048]
- FOS+JUNB complex induces transcription of SLC1A3 [ExTRI, NTNU.Curated; PMID 17151912, 18371048]
- FOS+JUND complex induces transcription of SLC1A3 [ExTRI, NTNU.Curated; PMID 17151912, 18371048]
- JUN complex induces transcription of SLC1A3 [ExTRI, NTNU.Curated; PMID 17151912, 18371048]
- JUN (Transcription factor Jun) induces transcription of SLC1A3 [NTNU.Curated; PMID 17151912, 18371048]
- JUNB complex induces transcription of SLC1A3 [ExTRI, NTNU.Curated; PMID 17151912, 18371048]
- JUNB+JUND complex induces transcription of SLC1A3 [ExTRI, NTNU.Curated; PMID 17151912, 18371048]
- JUND complex induces transcription of SLC1A3 [ExTRI, NTNU.Curated; PMID 17151912, 18371048]
- JUN+JUNB complex induces transcription of SLC1A3 [ExTRI, NTNU.Curated; PMID 17151912, 18371048]
- JUN+JUND complex induces transcription of SLC1A3 [ExTRI, NTNU.Curated; PMID 17151912, 18371048]
- AR (Androgen receptor) regulates transcription of SLC1A3 [HTRIdb; PMID 20610535]
- CREB1 (Cyclic AMP-responsive element-binding protein 1) induces transcription of SLC1A3 [ExTRI, NTNU.Curated; PMID 18371048]
- LRRFIP1 (Leucine-rich repeat flightless-interacting protein 1) induces transcription of SLC1A3 [ExTRI, NTNU.Curated; PMID 16520390]
- PPARG (Peroxisome proliferator-activated receptor gamma) induces transcription of SLC1A3 [ExTRI, NTNU.Curated; PMID 17213861]
- SP1 (Transcription factor Sp1) induces transcription of SLC1A3 [ExTRI, NTNU.Curated; PMID 20018729]
- SP3 (Transcription factor Sp3) induces transcription of SLC1A3 [RegNetwork, TRED, TRRUST, DoRothEA confidence A; PMID 14713304]
- TFAP2A (Transcription factor AP-2-alpha) induces transcription of SLC1A3 [ExTRI, NTNU.Curated; PMID 16520390]
- USF1 (Upstream stimulatory factor 1) induces transcription of SLC1A3 [RegNetwork, TRED, TRRUST, DoRothEA confidence A; PMID 14713304]
- YY1 (Transcriptional repressor protein YY1) represses transcription of SLC1A3 [ExTRI, NTNU.Curated; PMID 24469401]
- 25223366 inhibits SLC1A3 [SIGNOR; PMID 19161278]
- Phosphorylation at Thr26 by CAMK2A [PhosphoSite]
- Phosphorylation at Thr37 by CAMK2A [PhosphoSite]
- Phosphorylation at Thr482 by SGK1 [HPRD, KEA, SIGNOR; PMID 12911626]
- Binding partners, no direction known: STX3 [CA1, Cui2007, Wang; PMID 9698305]

Intercellular roles and location: cell surface, cell surface ligand, extracellular, intracellular, peripheral, plasma membrane, receptor, transmembrane, transporter